gra (ZFIN:ZDB-GENE-081022-203)
GO-CAM causal activity model. Organism: Danio rerio.

Other statements:
- gra (located in P granule) [direct assay: PMID 18507824]